iEC1356_Bl21DE3: Extracellular exchange
Organism: Escherichia coli BL21(DE3)
336 reactions.
The model file names no subsystems; reactions are grouped by the subsystem or pathway that their identifiers have in BiGG, VMH, KEGG or MetaCyc, so a group may be only a fragment of its pathway.

Boundary reactions, extracellular space, leaves the system: (R)-Propane-1,2-diol; (S)-Propane-1,2-diol; 1,4-alpha-D-glucan; 1,5-Diaminopentane; 2',3'-Cyclic AMP; 2',3'-Cyclic CMP; L-Alanine; D-Alanyl-D-alanine; 2',3'-Cyclic GMP; D-Allose; Allantoin; 2',3'-Cyclic UMP; AMP; N-Acetyl-D-glucosamine(anhydrous)N-Acetylmuramic acid; 2,3-diaminopropionate; L-Arabinose; Arbutin; Meso-2,6-Diaminoheptanedioate; Aerobactin minus Fe3; Aerobactin; 2-Dehydro-3-deoxy-D-gluconate; L-Arginine; L-Ascorbate; L-Asparagine; Arsenite; L-Aspartate; Biotin; Butyrate (n-C4:0); Butanesulfonate; Ferroxamine minus Fe(3); Formate; D-Fructose; Fructoselysine; D-Fructuronate; L-Fucose; Fumarate; Cobinamide; Cadmium; Fusidic acid; 3,4-Dihydroxyphenylacetaldehyde; D-Glucose 1-phosphate; Sn-Glycero-3-phosphocholine; Sn-Glycero-3-phosphoethanolamine; Glycerophosphoglycerol; Cys Gly; Choline; N,N'-diacetylchitobiose; Citrate; 3 AMP; Chloramphenicol; CMP; Sn-Glycero-3-phospho-1-inositol; Glycerophosphoserine; D-Glucose 6-phosphate; 3 CMP; Core oligosaccharide lipid A; Core oligosaccharide lipid A diphosphate; Coprogen; D-Galactose; Beta D-Galactose; Alpha-D-Galactose 1-phosphate; D-Galactarate; D-Galactonate; L-Galactonate; Galactitol; Coprogen unloaded (no Fe(III)); L-Carnitine; D-Carnitine; Cytosine; D-Galacturonate; Guanosine 3 phosphate; D-Glucosamine; D-Glucosamine 6-phosphate; Gamma-butyrobetaine; Cu+; Hydrogen cyanide; Cyanate; GDP; D-Cysteine; 3-hydroxycinnamic acid; L-Cysteine; Cytidine; D-Gluconate; D-Glucarate; D-Glucuronate; Deoxyadenosine; 3-Hydroxypropanoate; DAMP; Decanoate (n-C10:0); D-Glucuronate 1-phosphate; L-Glutamine; L-Glutamate; Glycine; D-Glyceraldehyde; DCMP; Deoxycytidine; Dodecanoate (n-C12:0); DGMP; Deoxyguanosine; Dihydroxyacetone; Glycine betaine; Glycerol; (R)-Glycerate; DIMP C10H12N4O7P; Glycerol 2-phosphate; Deoxyinosine; 3-(3-hydroxy-phenyl)propionate; Dimethyl sulfide; Dimethyl sulfoxide; Glycerol 3-phosphate; Glycolate; GMP; Dopamine; Guanosine; Doxorubicin; 3 UMP; DTMP; DUMP; Oxidized glutathione; Reduced glutathione; GTP; Deoxyuridine; Guanine; 4-Aminobutanoate; (enterobacterial common antigen)x4 core oligosaccharide lipid A; Phosphoethanolamine KDO(2)-lipid (A); Hydrogen; Enterochelin; Ethanolamine; Ethanesulfonate; Ethanol; Hydrogen peroxide; Hydrogen sulfide; Hepta-acylated core oligosaccharide lipid A (E. coli); D-Fructose 6-phosphate; Formaldehyde; Hepta-acylated KDO(2)-lipid (A); 4-Hydroxyphenylacetaldehyde; Hexadecanoate (n-C16:0); Hexadecenoate (n-C16:1); Mercury charged 2; 5-Dehydro-D-gluconate; L-Histidine; L-Homoserine; Hexanoate (n-C6:0); Fe(III)dicitrate; Ferric 2,3-dihydroxybenzoylserine; 5-Methylthio-D-ribose; Fe(III)hydroxamate; Hypoxanthine.

Boundary reactions, extracellular space, leaves the system: Fe(III)hydoxamate, unloaded; L-alanine-D-glutamate; Ferrichrome; Ferrichrome minus Fe(III); Fe-enterobactin; L-Idonate; L-Isoleucine; Generic ferrioxamine-Fe-III; IMP; L-alanine-D-glutamate-meso-2,6-diaminoheptanedioate; Indole; L-alanine-D-glutamate-meso-2,6-diaminoheptanedioate-D-alanine; Myo-Inositol; Inosine; Isethionic acid; L-Malate; Maltose; Maltohexaose; L-alanine-L-glutamate; Maltopentaose; Maltotriose; KDO(2)-lipid IV(A); D-Lactate; Maltotetraose; D-Mannose; L-Lactate; Lactose; Acetate; L-Leucine; D-Mannose 6-phosphate; 2(alpha-D-Mannosyl)-D-glycerate; KDO(2)-lipid (A); Cold adapted KDO(2)-lipid (A); Melibiose; Lipoate; Acetoacetate; L-Lysine; L-Lyxose; Methanol; D-Methionine; L-Methionine; L-methionine-R-sulfoxide; D-Malate; Acetaldehyde; L-Methionine Sulfoxide; Minocycline; Myo-Inositol hexakisphosphate; S-Methyl-L-methionine; D-Mannitol; Thiocyanate; Thiamin; L-Threonine; L-Threonine O-3-phosphate; Thymine; Thymidine; Trimethylamine; Methanesulfonate; N-Acetyl-D-galactosamine; Nitrous oxide; Trimethylamine N-oxide; Trehalose; L-Tryptophan; Nicotinate; N-Acetyl-D-galactosamine 1-phosphate; Thiosulfate; NMN; N-Acetyl-D-glucosamine; Nitric oxide; Nitrite; Nitrate; Tetradecanoate (n-C14:0); Tetradecenoate (n-C14:1); Tetracycline; Novobiocin; Tyramine; (O16 antigen)x4 core oligosaccharide lipid A; N-Acetyl-D-glucosamine 1-phosphate; Superoxide anion; Octadecanoate (n-C18:0); Octadecenoate (n-C18:1); Octanoate (n-C8:0); Ornithine; L-Tyrosine; Phosphotyrosine; UDP-N-acetyl-D-glucosamine; UDP-N-acetyl-D-galactosamine; N-Acetyl-D-mannosamine; UDPglucose; UDPgalactose; Orotate; N-Acetylmuramate; Phenylacetaldehyde; UDP-D-glucuronate; Phenethylamine; UMP; L-Phenylalanine; Uracil; N-Acetylneuraminate; Urea; Uridine; L-Valine; Protoheme; (R)-Pantothenate; 4-Amino-4-deoxy-L-arabinose modified core oligosaccharide lipid A; Propionate (n-C3:0); Xanthine; Xanthosine 5'-phosphate; Propanal; Xanthosine; O-Acetyl-L-serine; D-Xylose; L-Xylulose; Phenylpropanoate; Phosphonate; L-Proline; L-Prolinylglycine; Psicoselysine; O-Phospho-L-serine; Putrescine; Pyridoxamine; Pyridoxal; Pyridoxine; Adenine; Pyruvate; Quinate; Alpha-D-Ribose 5-phosphate; Rifampin; Adenosine; D-Ribose; Adenosylcobalamin; L-Rhamnose; D-Sorbitol; Silver; D-Serine; Agmatine; L-Serine; Shikimate; 2-Oxoglutarate; Sulfur dioxide; Sulfite; Spermidine; Succinate; Beta-Alanine; Sucrose; Sulfoacetate; D-Alanine; D-tartrate; L-tartrate; Taurine; 3 Hydroxyphenylacetic acid.

Boundary reactions, extracellular space, leaves the system: 3 Nitrotyramine; 4 Hydroxyphenylacetic acid; 6 Aminopenicillanic acid; Cellobiose; D Galactosamine; 2 3 2'3' Tetrakis beta hydroxymyristoyl D glucosaminyl 1 6 beta D glucosamine 1 4' bisphosphate; O6 antigen x4 core oligosaccharide lipid A; Penicillin G; Raffinose; Salicin; D Arabinose.

Boundary reactions, extracellular space, both ways: Calcium; Cob(I)alamin; Chloride; CO2; Co2+; Copper; D-Glucose; H+; H2O; Fe2+; Iron (Fe3+); Potassium; Magnesium; Manganese; Molybdate; Sodium; Ammonium; Nickel; Tungstate; O2; Phosphate; Zinc; Selenate; Selenite; Sulfate.